References for The Mitochondrial Cholesterol/Porphyrin/5-aminolevulinic acid Uptake Translocator Protein (TSPO) Family (TC 9.A.24)

Asih, P.R., A. Poljak, M. Kassiou, Y.D. Ke, and L.M. Ittner. (2022). Differential mitochondrial protein interaction profile between human translocator protein and its A147T polymorphism variant. PLoS One 17: e0254296.
Austin CJ., Kahlert J., Kassiou M. and Rendina LM. (2013). The translocator protein (TSPO): a novel target for cancer chemotherapy. Int J Biochem Cell Biol. 45(7):1212-6.
Bader, S., T. Jahner, A. Dörfelt, D. Melchner, I. Cardon, H.I. Siegmund, C. Brochhausen, R. Rupprecht, V.M. Milenkovic, and C.H. Wetzel. (2024). A Comprehensive Functional Investigation of the Human Translocator Protein 18 kDa (TSPO) in a Novel Human Neuron.al Cell Knockout Model. Int J Mol Sci 25:.
Barresi, E., M. Robello, B. Costa, E. Da Pozzo, E. Baglini, S. Salerno, F. Da Settimo, C. Martini, and S. Taliani. (2020). An update into the medicinal chemistry of translocator protein (TSPO) ligands. Eur J Med Chem 112924. [Epub: Ahead of Print]
Batarseh, A. and V. Papadopoulos. (2010). Regulation of translocator protein 18 kDa (TSPO) expression in health and disease states. Mol. Cell Endocrinol 327: 1-12.
Bréhat, J., S. Leick, J. Musman, J.B. Su, N. Eychenne, F. Giton, M. Rivard, L.A. Barel, C. Tropeano, F. Vitarelli, C. Caccia, V. Leoni, B. Ghaleh, S. Pons, and D. Morin. (2024). Identification of a mechanism promoting mitochondrial sterol accumulation during myocardial ischemia-reperfusion: role of TSPO and STAR. Basic Res Cardiol 119: 481-503.
Costa, B., E. Da Pozzo, and C. Martini. (2012). Translocator protein as a promising target for novel anxiolytics. Curr Top Med Chem 12: 270-285.
Georges, E., C. Sottas, Y. Li, and V. Papadopoulos. (2021). Direct and specific binding of cholesterol to the mitochondrial translocator protein (TSPO) using PhotoClick cholesterol analogue. J Biochem 170: 239-243.
Ginter, C., I. Kiburu, and O. Boudker. (2013). Chemical catalysis by the translocator protein (18 kDa). Biochemistry 52: 3609-3611.
Guillaumot, D., S. Guillon, T. Déplanque, C. Vanhee, C. Gumy, D. Masquelier, P. Morsomme, and H. Batoko. (2009). The Arabidopsis TSPO-related protein is a stress and abscisic acid-regulated, endoplasmic reticulum-Golgi-localized membrane protein. Plant J. 60: 242-256.
Guo, Y., R.C. Kalathur, Q. Liu, B. Kloss, R. Bruni, C. Ginter, E. Kloppmann, B. Rost, and W.A. Hendrickson. (2015). Protein structure. Structure and activity of tryptophan-rich TSPO proteins. Science 347: 551-555.
Hiser, C., B.L. Montgomery, and S. Ferguson-Miller. (2021). TSPO protein binding partners in bacteria, animals, and plants. J. Bioenerg. Biomembr. 53: 463-487.
Hug, L.A., B.J. Baker, K. Anantharaman, C.T. Brown, A.J. Probst, C.J. Castelle, C.N. Butterfield, A.W. Hernsdorf, Y. Amano, K. Ise, Y. Suzuki, N. Dudek, D.A. Relman, K.M. Finstad, R. Amundson, B.C. Thomas, and J.F. Banfield. (2016). A new view of the tree of life. Nat Microbiol 1: 16048.
Jaremko L., Jaremko M., Giller K., Becker S. and Zweckstetter M. (2015). Conformational Flexibility in the Transmembrane Protein TSPO. Chemistry. 21(46):16555-63.
Jaremko, L., M. Jaremko, K. Giller, S. Becker, and M. Zweckstetter. (2014). Structure of the mitochondrial translocator protein in complex with a diagnostic ligand. Science 343: 1363-1366.
Korkhov, V.M., C. Sachse, J.M. Short, and C.G. Tate. (2010). Three-dimensional structure of TspO by electron cryomicroscopy of helical crystals. Structure 18: 677-687.
Kołodziejczyk, A. (2015). [18 kDa translocator protein--implications in cell''s functions]. Postepy Hig Med Dosw (Online) 69: 34-50.
Lai, H.T.T., A. Giorgetti, G. Rossetti, T.T. Nguyen, P. Carloni, and A. Kranjc. (2021). The Interplay of Cholesterol and Ligand Binding in TSPO from Classical Molecular Dynamics Simulations. Molecules 26:.
Li, F., J. Liu, Y. Zheng, R.M. Garavito, and S. Ferguson-Miller. (2015). Protein structure. Crystal structures of translocator protein (TSPO) and mutant mimic of a human polymorphism. Science 347: 555-558.
Li, F., Y. Xia, J. Meiler, and S. Ferguson-Miller. (2013). Characterization and modeling of the oligomeric state and ligand binding behavior of purified translocator protein 18 kDa from Rhodobacter sphaeroides. Biochemistry 52: 5884-5899.
Manceau, H., S.D. Lefevre, A. Mirmiran, C. Hattab, H.R. Sugier, C. Schmitt, K. Peoc'h, H. Puy, M.A. Ostuni, L. Gouya, and J.J. Lacapere. (2020). TSPO2 translocates 5-aminolevulinic acid into human erythroleukemia cells. Biol Cell. [Epub: Ahead of Print]
Miller, W.L. (2013). Steroid hormone synthesis in mitochondria. Mol. Cell Endocrinol 379: 62-73.
Ostuni, M.A., G. Péranzi, R.A. Ducroc, M. Fasseu, B. Vidic, J. Dumont, V. Papadopoulos, and J.J. Lacapere. (2009). Distribution, pharmacological characterization and function of the 18 kDa translocator protein in rat small intestine. Biol Cell 101: 573-586.
Otera, H., Y. Taira, C. Horie, Y. Suzuki, H. Suzuki, K. Setoguchi, H. Kato, T. Oka, and K. Mihara. (2007). A novel insertion pathway of mitochondrial outer membrane proteins with multiple transmembrane segments. J. Cell Biol. 179: 1355-1363.
Papadopoulos, V., J. Fan, and B. Zirkin. (2017). Translocator protein (18 kDa): an update on its function in steroidogenesis. J Neuroendocrinol. [Epub: Ahead of Print]
Puig-Bosch, X., M. Ballmann, S. Bieletzki, B. Antkowiak, U. Rudolph, H.U. Zeilhofer, and G. Rammes. (2023). Neurosteroids Mediate Neuroprotection in an In Vitro Model of Hypoxic/Hypoglycaemic Excitotoxicity via δ-GABA Receptors without Affecting Synaptic Plasticity. Int J Mol Sci 24:.
Riond, J., M.G. Mattei, M. Kaghad, X. Dumont, J.C. Guillemot, G. Le Fur, D. Caput, and P. Ferrara. (1991). Molecular cloning and chromosomal localization of a human peripheral-type benzodiazepine receptor. Eur J Biochem 195: 305-311.
Rupprecht, R., C. Rupprecht, B. Di Benedetto, and G. Rammes. (2021). Neuroinflammation and psychiatric disorders: relevance of C1q, translocator protein (18 kDa) (TSPO), and neurosteroids. World J Biol Psychiatry 1-20. [Epub: Ahead of Print]
Rupprecht, R., C.H. Wetzel, M. Dorostkar, J. Herms, N.L. Albert, J. Schwarzbach, M. Schumacher, and I.D. Neumann. (2022). Translocator protein (18kDa) TSPO: a new diagnostic or therapeutic target for stress-related disorders? Mol Psychiatry 27: 2918-2926.
Shoshan-Barmatz, V., S. Pittala, and D. Mizrachi. (2019). VDAC1 and the TSPO: Expression, Interactions, and Associated Functions in Health and Disease States. Int J Mol Sci 20:.
Taylor, J.M., A.M. Allen, and A. Graham. (2014). Targeting mitochondrial 18 kDa translocator protein (TSPO) regulates macrophage cholesterol efflux and lipid phenotype. Clin Sci (Lond) 127: 603-613.
Wongso, H., A. Kurniawan, Y. Setiadi, C.E. Kusumaningrum, E.M. Widyasari, T.H.A. Wibawa, I. Mahendra, M.B. Febrian, M.E. Sriyani, I. Halimah, I. Daruwati, R. Gunawan, A. Achmad, D.H. Nugraha, R. Lesmana, and A.S. Nugraha. (2024). Translocator Protein 18 kDa (TSPO): A Promising Molecular Target for Image-Guided Surgery of Solid Cancers. Adv Pharm Bull 14: 86-104.
Yang, Y., Y. Zhou, X. Zhao, R. Dang, P. Fan, F. Feng, X. Wang, N. Zhang, J. Deng, M. Wei, X. Huang, C. Huang, S. Zhang, Y. Deng, C. Chen, P. Yan, X. Xia, S. Liu, and X. Cheng. (2025). The effect of TSPO transmembrane transport-mediated paeonol mitochondrial antioxidant on dexamethasone-induced mitochondrial abnormalities, oxidative stress damage, and apoptosis in SV40-MES-13 cells. Exp Cell Res 450: 114674.
Yeliseev, A.A. and S. Kaplan. (1999). A novel mechanism for the regulation of photosynthesis gene expression by the TspO outer membrane protein of Rhodobacter sphaeroides 2.4.1. J. Biol. Chem. 274: 21234-21243.
Yeliseev, A.A., K.E. Krueger, and S. Kaplan. (1997). A mammalian mitochondrial drug receptor functions as a bacterial "oxygen" sensor. Proc. Natl. Acad. Sci. USA 94: 5101-5106.
Zhang, X., J. Du, S. Yang, G. Yang, and Y. Xue. (2025). Soyasapogenol C: A novel liver X receptor α Agonist that mitigates cholesterol accumulation in diabetic kidney disease. Biochem. Biophys. Res. Commun. 752: 151366.